MNXR96821: Cobalt (Co+2) transport via diffusion (extracellular to periplasm)

Reaction: Co(2+) [side 1] = Co(2+) [side 2]
Mass and charge balanced. Transport between compartments.
Compounds:
- Co(2+) (MNXM90960; chebi:48828), Co, charge 2, SMILES [Co+2]

The same reaction in each source database:
- BiGG COBALT2tex (Cobalt (Co+2) transport via diffusion (extracellular to periplasm)): Co2+ [periplasm] = Co2+ [extracellular]
- BiGG COBALT2tpp (Cobalt transport in via permease (no H+)): Co2+ [cytosol] = Co2+ [periplasm]
- BiGG COBALTt5 (Cobalt (Co+2) transport via diffusion (extracellular to cytoplasm)): Co2+ [extracellular] = Co2+ [cytosol]
- BiGG EX_cobalt2_e (Co2+ exchange): Co2+ [model boundary] = Co2+ [extracellular]
- MetaCyc TRANS-RXN-141A: Co2+ [outside] => Co2+ [inside]
- MetaCyc TRANS-RXN0-585 (Co2+ export): Co2+ [inside] => Co2+ [outside]
- Rhea 28578: Co(2+)(in) = Co(2+)(out)
- SABIO-RK 12148: Co2+ [inside] <=> Co2+ [outside]
- ModelSEED rxn08241 (cobalt (Co+2) transport via diffusion (extracellular to periplasm); COBALT2tex; TRANS-RXN-141A.cp; cobalt (Co+2) transport via diffusion; cobalt transport in via permease (no H+); cobalt transport in/out via permease (no H+)): Co2+ [inside] = Co2+ [outside]
- ModelSEED rxn08242 (TRANS-RXN-141A.cp; cobalt (Co+2) transport via diffusion; cobalt transport in via permease (no H+); cobalt transport in/out via permease (no H+)): Co2+ [outside] = Co2+ [inside]
- ModelSEED rxn10474 (TRANS-RXNBWI-115534.ce.maizeexp.CO+2_CO+2; TRANS-RXN-141A.cp; cobalt (Co+2) transport via diffusion; cobalt transport in via permease (no H+); cobalt transport in/out via permease (no H+)): Co2+ [inside] = Co2+ [outside]
- VMH COBALT2tex: Co2+ [extracellular] => Co2+ [periplasm]
- VMH COBALTt5: Co2+ [cytosol] => Co2+ [extracellular]
- VMH COBALTt5pp: Co2+ [cytosol] => Co2+ [periplasm]
